A biochemical reaction

Equation
Acetyl-CoA + 5 Malonyl-CoA + 2 NADPH + 2 H+ <=> 2-Hydroxy-5-methyl-1-naphthoate + 6 CoA + 5 CO2 + 3 H2O + 2 NADP+

Compounds
* H2O (C00001, H2O)
* NADPH (C00005, C21H30N7O17P3)
* NADP+ (C00006, C21H29N7O17P3)
* CoA (C00010, C21H36N7O16P3S)
* CO2 (C00011, CO2)
* Acetyl-CoA (C00024, C23H38N7O17P3S)
* H+ (C00080, H)
* Malonyl-CoA (C00083, C24H38N7O19P3S)
* 2-Hydroxy-5-methyl-1-naphthoate (C20856, C12H10O3)

Substrate-product pairs
* NADPH / NADP+ (RC00001)
* CoA / Acetyl-CoA (RC00004)
* CoA / Malonyl-CoA (RC00004)

Pathways
* Biosynthesis of enediyne antibiotics (map01059)
* Metabolic pathways (map01100)
* Biosynthesis of secondary metabolites (map01110)

Modules
* Neocarzinostatin naphthoate moiety biosynthesis, malonyl-CoA => 2-hydroxy-5-methyl-1-naphthoate => 2-hydroxy-7-methoxy-5-methyl-1-naphthoyl-CoA (M00830)

The reaction described above: malonyl-CoA:acetyl-CoA malonyltransferase (2-hydroxy-5-methyl-1-naphthoic acid forming)
KEGG reaction R11125

Enzymes
* neocarzinostatin naphthoate synthase (EC 2.3.1.237)

Orthologs
* neocarzinostatin naphthoate synthase (ncsB, K20422)

Cross-references
* RHEA: 42843
